Distinct H3/H4 – histone chaperone complexes are marked by specific H3/H4 posttranslational modifications

Organism: Plasmodium falciparum 3D7
Source: Malaria Parasite Metabolic Pathways (MPMP)

Category: Genetic Information Processing > Histones and their modifications

Roles in the map and the genes that fill them:
- Asf1: PF3D7_1224500 (histone chaperone ASF1)
- H3: PF3D7_0610400 (histone H3)
- H3/H4: PF3D7_0514700 (morn repeat protein, putative)
- H4: PF3D7_1105000 (histone H4)
- Hat1 (EC 2.3.1.48): PF3D7_0416400 (histone acetyltransferase, putative)
- HATs (EC 2.3.1.48): PF3D7_0416400 (histone acetyltransferase, putative); PF3D7_0823300 (histone acetyltransferase GCN5); PF3D7_1020700 (histone acetyltransferase, putative); PF3D7_1118600 (histone acetyltransferase)
- HATs: PF3D7_0809500 (histone acetyltransferase subunit NuA4, putative)
- HIRA: PF3D7_0501800 (chromatin assembly factor 1 subunit a CAF1A)
- L- CAF-1: PF3D7_1122900 (dynein heavy chain, putative)
- M - CAF-1: PF3D7_1433300 (histone-binding protein rbbp7, putative,)
- MEC domain-containing protein: PF3D7_0114000 (exported protein family 1; MEC domain-containing protein)
- PAK2 (EC 2.7.11.1): PF3D7_1246900 (RAC-beta serine/threonine protein kinase)
- S - CAF-1: PF3D7_0110700 (chromatin assembly factor 1 subunit c, putative; caf1c; rbap48)
